ccl25a (ZFIN:ZDB-GENE-110222-1)
Organism: Danio rerio
Type: Gene Ontology causal activity model

Annotated activities:
- ccl25a acts causally upstream of or within thymus development [mutant phenotype: PMID 19559469]
- ccl25a acts causally upstream of or within lymphoid lineage cell migration into thymus [genetic interaction: PMID 22342843]
- ccl25a acts causally upstream of or within thymocyte migration [mutant phenotype: PMID 22842207]